BZW2 (Homo sapiens): relations recorded in Comparative Toxicogenomics Database
Gene-to-gene relations here were derived automatically, often by joining two papers through a shared chemical. They need not mean that one gene acts on the other.

BZW2 has its expression controlled by PPARA [PMID 19710929]; TGFB1 [PMID 30165855].
BZW2 has its state changed by OGA.
BZW2 is affected by (+)-catechin [PMID 24763279]; 17beta-estradiol [PMID 30165855]; 2-palmitoylglycerol [PMID 37199045]; Arsenic Trioxide [PMID 27829220]; FR900359 [PMID 37730182]; acrolein [PMID 32699268, 32845096]; aflatoxin B1 [PMID 27153756]; all-trans-retinoic acid [PMID 23724009, 33167477]; alpha-pinene [PMID 32699268]; antimycin A [PMID 33512557]; azoxystrobin [PMID 33512557]; bisphenol A [PMID 29275510, 37567409]; caffeine [PMID 35688186]; cyclosporin A [PMID 25562108]; diazinon [PMID 22964155]; doxorubicin [PMID 29803840]; enzyme inhibitor [PMID 23301498]; ethyl methanesulfonate [PMID 23649840]; ivermectin [PMID 32959892]; methyl methanesulfonate [PMID 23649840]; ozone [PMID 32699268, 32845096, 35430440]; picoxystrobin [PMID 33512557]; pirinixic acid [PMID 19710929]; ribonucleotide; sulindac [PMID 11093808].
BZW2 is affected by sunitinib [PMID 31533062]; temozolomide [PMID 31758290]; triclosan [PMID 30510588]; valproic acid [PMID 15901671, 17292431, 23179753, 25979313, 29154799]; volatile organic compound [PMID 32699268].